iND750: Transport, Golgi Apparatus
Organism: Saccharomyces cerevisiae S288C
4 reactions.

reaction | equation | compartment | EC | gene rule | PMID
CO2 Golgi transport | CO2 [cytosol] <-> CO2 [golgi apparatus] | several | - | - | -
GDP Golgi transport via proton anitport | GDP [golgi apparatus] + H+ [cytosol] <-> GDP [cytosol] + H+ [golgi apparatus] | several | - | - | -
Phosphatidylethanolamine Golgi transport  yeast specific | Phosphatidylethanolamine yeast specific [cytosol] <-> Phosphatidylethanolamine yeast specific [golgi apparatus] | several | - | - | -
Phosphatidylserine Golgi transport  yeast specific | Phosphatidylserine yeast specific [cytosol] <-> Phosphatidylserine yeast specific [golgi apparatus] | several | - | - | -